Uncoupling T-cell expansion from effector differentiation in cell-based immunotherapy
Uncoupling T-cell expansion from effector differentiation in cell-based immunotherapy. Joseph G. Crompton, et al. Immunol Rev. ;257(1):264-276. PMC3915736, F2

(A) Interleukin-2 (IL-2) serves to couple CD8+ T-cell expansion and differentiation by activation of several signaling pathways including the Janus kinase (JAK)–signal transducer and activator of transcription (STAT) pathway, the phosphoinositide-3-kinase (PI3K)–AKT pathway and the mitogen-activated protein kinase (MAPK) pathway. Effector differentiation is driven by activation of AKT and nuclear exclusion of Forkhead box 01 (FOXO1), thereby inhibiting Eomesodermin (EOMES), B-cell CLL/lymphoma 6 (BCL6), and Kruppel-like factor 2 (KLF2) and resulting in expression of T-BET (encoded by T-box 21 (TBX21). STAT5 activation drives expression of pro-differentiation molecules B-lymphocyte-induced maturation protein 1 (BLIMP1, encoded by PR domain containing 1, with ZNF domain (PRDM1) and inhibitor of DNA-binding 2 (ID2). IL-2 signaling drives cell expansion through the RAS/RAF/mitogen-activated protein kinase (MAPK) pathway and expression of cMYC which drives proliferation by upregulating cyclins and downregulation of p21 and pro-apoptotic molecule B-cell lymphoma 2 (Bcl-2). Pharmacologic inhibition of select pathways by agents such as Akt inhibitor or rapamycin may uncouple cell proliferation and effector differentiation in a cell-intrinsic manner. p70S6K, p70 ribosomal protein S6 kinase; mTOR, mammalian target of rapamycin. (B) The establishment of a self-renewing subset of CD8+ T cells within a polyclonal response by a CD27-CD70-dependent pathway is depicted here. Upon activation with cognate antigen, the progeny of a naive CD8+ T cell progressively downregulates CD27 while reciprocally upregulating CD70 in the context of IL-2 signaling. Physiologic inhibition of PI3K-Akt-mTOR pathway results in reacquisition of CD27 amidst a population of highly differentiated CD70-expressing cells, thereby triggering the CD27-dependent expansion of T cells that occurs with minimal effector differentiation. Antigen-induced cell death (AICD) further favors the outgrowth of CD-27-dependent pathway. Availability of CD70 negatively regulates CD-27-dependent cell expansion; constitutive CD70 results in autoimmune pathology.

Automatic matches of the figure's words to Homo sapiens gene names (unchecked): APC, MTOR, CD27, BCL6, EOMES, PRDM1, ID2, KLF2
